An enzyme

## Reaction
phosphoenolpyruvate + N-acetyl-D-mannosamine + H2O = phosphate + N-acetylneuraminate

## Reactions in KEGG
N-Acetylneuraminate 9-phosphate + Orthophosphate <=> N-Acetyl-D-mannosamine 6-phosphate + Phosphoenolpyruvate + H2O (R04435)
N-Acetylneuraminate + Orthophosphate <=> N-Acetyl-D-mannosamine + Phosphoenolpyruvate + H2O (R01804)

## Substrates
phosphoenolpyruvate; N-acetyl-D-mannosamine; H2O

## Products
phosphate; N-acetylneuraminate

## Pathways
O-Antigen nucleotide sugar biosynthesis (map00541)
Metabolic pathways (map01100)

The enzyme described above: N-acetylneuraminate synthase
EC 2.5.1.56
Class: Transferases > Transferring alkyl or aryl groups, other than methyl groups > Transferring alkyl or aryl groups, other than methyl groups (only sub-subclass identified to date)
Systematic name: phosphoenolpyruvate:N-acetyl-D-mannosamine C-(1-carboxyvinyl)transferase (phosphate-hydrolysing, 2-carboxy-2-oxoethyl-forming)
Also called: (NANA)condensing enzyme; N-acetylneuraminate pyruvate-lyase (pyruvate-phosphorylating); NeuAc synthase

## Orthologs
sialic acid synthase (NANS, SAS, K05304): human NANS
N-acetylneuraminate synthase (neuB, nnaB, K01654)

## History
EC 2.5.1.56 created 1972 as EC 4.1.3.19, transferred 2002 to EC 2.5.1.56

## References
BLACKLOW RS and WARREN L. Biosynthesis of sialic acids by Neisseria meningitidis. J Biol Chem 237:3520-6 (1962) PMID:13971393
Komaki E et al. Purification and characterization of N-acetylneuraminate synthase from Escherichia coli K1-M12. Biosci Biotechnol Biochem 61:2046-50 (1997) PMID:9438985
